TLR signalling
Modulation of Adult Mesenchymal Stem Cells Activity by Toll-Like Receptors: Implications on Therapeutic Potential. Olga DelaRosa, et al. Mediators Inflamm. 2010;2010:865601. PMC2902124, F1

TLR signalling. Ligand recognition results in the recruitment of intracellular TIR-domain-containing adaptors proteins, including myeloid-differentiation primary-response protein 88 (MyD88, shared by all TLRs, except TLR3), and Toll/IL-1R domain-containing adaptor-inducing IFN-β (TRIF, employed by TLR3 and TLR4). Engagement of MyD88 activates a signaling cascade including IL-1R-associated kinases (IRAKs,), (TNF)-receptor-associated factor 6 (TRAF6) and transforming growth factor-β (TGF-β)-activated kinase (TAK1), leading to the activation of the mitogen-activated protein (MAP) kinases ERK, JNK, and p38, and nuclear translocation of the transcription factor nuclear factor-κB (NF-κB) (MyD88-dependent pathway). There is a second, alternative pathway triggered by TRIF (MyD88-independent pathway) that culminates in the activation of NF-κB, MAPKs, and the transcription factors interferon-responsive factors (IRFs), whose are responsible for induction of type I IFNs, in particular IFNβ. Besides MyD88 and TRIF, two other adaptor proteins have been described: TIR-domain-containing adaptor protein (TIRAP, also called MAL), and TRIF-related adaptor molecule (TRAM, required for TRIF-dependent signaling through TLR4, but not TLR3).

Candidate Homo sapiens genes, from OCR of the figure and alias matching: TLR2, TLR6, TLR7, TLR4, TLR5, TLR8, TLR9, TLR3, MYD88, TRAF6, IRF3
